Pathway figure: Schematic diagram indicates the proposed role of TRIM59 in retinoblastoma
Paper: TRIM59 Promotes Retinoblastoma Progression by Activating the p38–MAPK Signaling Pathway. Chao Wu, et al. Invest Ophthalmol Vis Sci. 2020 Aug;61(10):2. PMC7441337, F9
Automatic matches of the figure's words to Homo sapiens gene names (unchecked): TRIM59, MAPK14, MAPK11, MAPK13, MAPK12

Caption: Schematic diagram indicates the proposed role of TRIM59 in retinoblastoma. Upregulation of TRIM59 promotes retinoblastoma cell proliferation and cell-cycle transition and suppresses cell apoptosis via p38–MAPK pathway activation.
